Subunit: WDR12
Organism: Homo sapiens

Complexes listed under this subunit:
- WDR12 x2 [PDB; PDB:6n31, PDB:6p0q]